# Ethoxzolamide
KEGG drug D02441
Also called: Cardrase (TN)

## Properties
  Formula: C9H10N2O3S2
  Exact mass: 258.0133
  Mol weight: 258.32

## Efficacy
  Antiglaucoma, Diuretic, Carbonic anhydrase inhibitor

## Pathways of the targets
  Proximal tubule bicarbonate reclamation (hsa04964)

## Class
  Cardiovascular agent
  DG01534  Carbonic anhydrase inhibitor

## Classification
  Drug groups > Cardiovascular agent > DG01534  Carbonic anhydrase inhibitor
  Target-based classification of drugs > Enzymes > Lyases (EC4) > Aldehyde-lyases > CA

## Cross-references
  CAS: 452-35-7
  PubChem: 7849499
  ChEBI: 101096
  PDB-CCD: EZL[PDBj]
  LigandBox: D02441
  NIKKAJI: J5.754A
